Organism: Bos taurus
Type: enzyme
General function: Involved in G-protein coupled receptor activity
Specific function: Receptor for bile acid. Bile acid-binding induces its internalization, activation of extracellular signal-regulated kinase and intracellular cAMP production. May be involved in the suppression of macrophage functions by bile acids. Involved in bile acid promoted GLP1R secretion (By similarity).

Associated metabolites
Cyclic AMP

Protein: G-protein coupled bile acid receptor 1 (gene GPBAR1, UniProt Q862A9, BMDBP01988)